ylxF to swrB operon
Bacillus subtilis 168, SubtiWiki

Genes in order:
1. ylxF (BSU_16260): unknown
2. fliK (BSU_16270): flagellar hook-length control
3. flgD (BSU_16280): flagellar hook cap
4. flgE (BSU_16290): flagellar hook protein
5. swrD (BSU_16299): swarming protein
6. fliL (BSU_16300): flagellar protein required for flagellar formation, membrane protein
7. fliM (BSU_16310): flagellar C ring protein
8. fliY (BSU_16320): flagellar C ring protein
9. cheY (BSU_16330): two-component response regulator
10. fliZ
11. fliP (BSU_16350): part of the type III CORE export apparatus
12. fliQ (BSU_16360): part of the type III CORE export apparatus
13. fliR (BSU_16370): part of the type III CORE export apparatus
14. flhB (BSU_16380): part of the type III CORE export apparatus
15. flhA (BSU_16390): part of the type III CORE export apparatus
16. flhF (BSU_16400): signal recognition particle-like GTPase
17. flhG (BSU_16410): GTPase activating protein
18. cheB (BSU_16420): MCP-glutamate methylesterase / two-component response regulator-like
19. cheA (BSU_16430): two-component sensor kinase
20. cheW (BSU_16440): CheA modulator
21. cheC (BSU_16450): CheY-P phosphatase
22. cheD (BSU_16460): protein deaminase, CheC activity modulator
23. sigD (BSU_16470): RNA polymerase sigma factor SigD
24. swrB (BSU_16480): unknown

Repressed by: codY, degU, spo0A
Sigma factor: sigA, sigD
Transcription elongation: sinR
Activated by: swrA
